Relations of Homo sapiens RDH14 in Comparative Toxicogenomics Database, through Pathway Commons
Pathway Commons computed the links between genes from records about chemicals. Many just mean that two genes share a chemical or a treatment in the cited papers.

RDH14 has its expression controlled by INS [PMID 28628672].
RDH14 is affected by 2,4,6-tribromophenol [PMID 31675489]; 2,4-dibromophenyl 2,4,6-tribromophenyl ether [PMID 31675489]; 3,3',5,5'-tetrabromobisphenol A [PMID 31675489]; 3-isobutyl-1-methyl-7H-xanthine [PMID 28628672]; Arsenic [PMID 25304211]; CGP 52608 [PMID 28238834]; N(alpha)-methyl-L-tryptophan [PMID 31054353]; Silver [PMID 26014281]; benzo[a]pyrene [PMID 27901495]; benzo[a]pyrene diol epoxide I [PMID 19150397, 20018196]; bisphenol A [PMID 28628672]; carbamazepine [PMID 25979313]; copper(II) sulfate [PMID 19549813]; decabromodiphenyl ether [PMID 31675489]; dexamethasone [PMID 28628672]; formaldehyde [PMID 20655997]; hydrogen peroxide [PMID 18951874]; indometacin [PMID 28628672]; ivermectin [PMID 32959892]; tert-butyl hydroperoxide [PMID 15336504]; valproic acid [PMID 25979313].
RDH14 is in a complex with RORA.